Protein O-linked fucosylation enabled by fcsk Drer
GO-CAM causal activity model. Organism: Danio rerio.
Gene products: fcsk

Activities:
1. activity of fcsk [PMID 40049660]
   is causally upstream of or within protein O-linked glycosylation via fucose [PMID 40049660]
2. activity of fcsk [PMID 40049660]
   is causally upstream of or within swimming behavior [PMID 40049660]
3. activity of fcsk [PMID 40049660]
   is causally upstream of or within learning or memory [PMID 40049660]
4. activity of fcsk [PMID 40049660]
   is causally upstream of or within aggressive behavior [PMID 40049660]
5. activity of fcsk [PMID 40049660]
   is causally upstream of or within behavioral fear response [PMID 40049660]
6. activity of fcsk [PMID 40049660]
   is causally upstream of or within social behavior [PMID 40049660]